References for The Mycobacterial 1 TMS Phage Holin (M1 Hol) Family (TC 1.E.35)

Catalao MJ., Gil F., Moniz-Pereira J., Sao-Jose C. and Pimentel M. (2013). Diversity in bacterial lysis systems: bacteriophages show the way. FEMS Microbiol Rev. 37(4):554-71.